MED15 (mediator complex subunit 15)
Signalling relations curated in SPIKE. Organism: Homo sapiens.

- Interacts with: PSMB2 (IP) [PMID 16713569]; FHL3 (IP) [PMID 16189514, 16713569]; MED26 (Y2H) [PMID 17145710]; WWTR1 [PMID 18568018]; TRIM11 [PMID 16904669]; SMAD3 [PMID 12167862]; SMAD4 [PMID 12167862]; SMAD2 [PMID 12167862]; SMAD1 [PMID 12167862]; MED29 (Y2H) [PMID 17145710]; ATXN1 (IP) [PMID 16713569]; MED9 (Y2H) [PMID 17145710]; MED10 (Y2H) [PMID 17145710]; MED14 (Y2H) [PMID 17145710]; MLLT6 (IP) [PMID 16189514, 16713569]; CDK19 (Y2H) [PMID 17145710]; ATP5F1C (IP) [PMID 16169070, 16713569]; UBC (IP) [PMID 16904669]; MED19 (Y2H) [PMID 17145710]; PLSCR1 (IP) [PMID 16189514, 16713569]